Lipopolysaccharides
Solea senegalensis, Comparative Toxicogenomics Database, MeSH D008070

Lipopolysaccharides results in increased expression of mRNA:
- CIRBP, NDUFA4A, SQSTM1, TRAF3 (PMID 19070373)

Lipopolysaccharides results in decreased expression of mRNA:
- TKT (PMID 19070373)
